Acetylation
Signed pathway graph from Reactome. Organism: Homo sapiens.

Acetyl-CoA activates or gives rise to (+) NAT1; UniProt:P11245 NAT2; CoA
Isoniazid activates or gives rise to (+) UniProt:P11245 NAT2; N-acetylisoniazid
UniProt:P11245 NAT2 activates or gives rise to (+) N-acetylisoniazid; UniProt:P11245 NAT2; CoA
Sulfanilamide activates or gives rise to (+) NAT1 acetylated conjugate; NAT1
NAT1 activates or gives rise to (+) NAT1 acetylated conjugate; NAT1; CoA

Genes (2): NAT1, NAT2